# hsa-miR-208b-3p

Organism: Mus musculus
Source: miRTarBase
Content: experimentally tested microRNA to target interactions; genes are those of the organism named

Weak evidence from HITS-CLIP聽, PMID 24038734 (1):
- Lmtk2 (lemur tyrosine kinase 2)
